Data on one enzyme class from the literature (BRENDA) (part 2 of 12)
KM in Rattus norvegicus: 0.0065 mM for oxidized 3-(4,5-dimethylthiazol-2-yl)-2,5-diphenyltetrazolium bromide (mutant enzyme E115A/E116A, using 110 mM oxidized 3-(4,5-dimethylthiazol-2-yl)-2,5-diphenyltetrazolium bromide as substrate, in 20 mM HEPES buffer (pH 7.5), at 25°C) [Jang 2010]; 0.0085 mM for ferricytochrome c (wild type enzyme, using 110 mM ferricytochrome c as substrate, in 20 mM HEPES buffer (pH 7.5), at 25°C) [Jang 2010]; 0.0087 mM for oxidized 3-(4,5-dimethylthiazol-2-yl)-2,5-diphenyltetrazolium bromide (mutant enzyme D113A, using 210 mM oxidized 3-(4,5-dimethylthiazol-2-yl)-2,5-diphenyltetrazolium bromide as substrate, in 20 mM HEPES buffer (pH 7.5), at 25°C) [Jang 2010]; 0.01 mM for oxidized 3-(4,5-dimethylthiazol-2-yl)-2,5-diphenyltetrazolium bromide (wild type enzyme, using 210 mM oxidized 3-(4,5-dimethylthiazol-2-yl)-2,5-diphenyltetrazolium bromide as substrate, in 20 mM HEPES buffer (pH 7.5), at 25°C) [Jang 2010]; 0.011 mM for ferricytochrome c (mutant enzyme D113A, using 110 mM ferricytochrome c as substrate, in 20 mM HEPES buffer (pH 7.5), at 25°C) [Jang 2010]; 0.011 mM for oxidized 3-(4,5-dimethylthiazol-2-yl)-2,5-diphenyltetrazolium bromide (mutant enzyme E115A/E116A, using 210 mM oxidized 3-(4,5-dimethylthiazol-2-yl)-2,5-diphenyltetrazolium bromide as substrate, in 20 mM HEPES buffer (pH 7.5), at 25°C) [Jang 2010]; 0.013 mM for ferricytochrome c (mutant enzyme E115A/E116A, using 210 mM ferricytochrome c as substrate, in 20 mM HEPES buffer (pH 7.5), at 25°C) [Jang 2010]; 0.016 mM for ferricytochrome c (mutant enzyme E115A/E116A, using 310 mM ferricytochrome c as substrate, in 20 mM HEPES buffer (pH 7.5), at 25°C) [Jang 2010]; 0.02 mM for ferricytochrome c (wild type enzyme, using 210 mM ferricytochrome c as substrate, in 20 mM HEPES buffer (pH 7.5), at 25°C) [Jang 2010]; 0.023 mM for ferricytochrome c (wild type enzyme, using 310 mM ferricytochrome c as substrate, in 20 mM HEPES buffer (pH 7.5), at 25°C) [Jang 2010]; 0.025 mM for ferricytochrome c (mutant enzyme D113A, using 310 mM ferricytochrome c as substrate, in 20 mM HEPES buffer (pH 7.5), at 25°C) [Jang 2010]; 0.026 mM for ferricytochrome c (mutant enzyme D113A, using 210 mM ferricytochrome c as substrate, in 20 mM HEPES buffer (pH 7.5), at 25°C) [Jang 2010]; kinetics by stopped-flow spectroscopy [Kenaan 2011]; steady-state kinetics of wild-type and mutant enzymes, overview [Xia 2011]
kcat in Rattus norvegicus: 20.8-22.5 s-1 for cytochrome c [Masters 1975]; 21.3 s-1 for cytochrome c (aortic microsomal enzyme) [McGuire 1998]; 21.9 s-1 for cytochrome c (purified enzyme) [McGuire 1998]; 42 s-1 for 5-cyano-2,3-ditolyl tetrazolium chloride [Kim 2009]; 50 s-1 for cytochrome c [Guengerich 2009]; 5.83 s-1 for oxidized 3-(4,5-dimethylthiazol-2-yl)-2,5-diphenyltetrazolium bromide (wild type enzyme, using 10 mM oxidized 3-(4,5-dimethylthiazol-2-yl)-2,5-diphenyltetrazolium bromide as substrate, in 20 mM HEPES buffer (pH 7.5), at 25°C) [Jang 2010]; 8.5 s-1 for oxidized 3-(4,5-dimethylthiazol-2-yl)-2,5-diphenyltetrazolium bromide (wild type enzyme, using 30 mM oxidized 3-(4,5-dimethylthiazol-2-yl)-2,5-diphenyltetrazolium bromide as substrate, in 20 mM HEPES buffer (pH 7.5), at 25°C) [Jang 2010]; 10.5 s-1 for oxidized 3-(4,5-dimethylthiazol-2-yl)-2,5-diphenyltetrazolium bromide (mutant enzyme D113A, using 10 mM oxidized 3-(4,5-dimethylthiazol-2-yl)-2,5-diphenyltetrazolium bromide as substrate, in 20 mM HEPES buffer (pH 7.5), at 25°C) [Jang 2010]; 11.67 s-1 for oxidized 3-(4,5-dimethylthiazol-2-yl)-2,5-diphenyltetrazolium bromide (wild type enzyme, using 60 mM oxidized 3-(4,5-dimethylthiazol-2-yl)-2,5-diphenyltetrazolium bromide as substrate, in 20 mM HEPES buffer (pH 7.5), at 25°C) [Jang 2010]; 13 s-1 for oxidized 3-(4,5-dimethylthiazol-2-yl)-2,5-diphenyltetrazolium bromide (mutant enzyme E115A/E116A, using 10 mM oxidized 3-(4,5-dimethylthiazol-2-yl)-2,5-diphenyltetrazolium bromide as substrate, in 20 mM HEPES buffer (pH 7.5), at 25°C) [Jang 2010]; 13.83 s-1 for oxidized 3-(4,5-dimethylthiazol-2-yl)-2,5-diphenyltetrazolium bromide (mutant enzyme D113A, using 30 mM oxidized 3-(4,5-dimethylthiazol-2-yl)-2,5-diphenyltetrazolium bromide as substrate, in 20 mM HEPES buffer (pH 7.5), at 25°C) [Jang 2010]; 14.67 s-1 for ferricytochrome c (wild type enzyme, using 60 mM ferricytochrome c as substrate, in 20 mM HEPES buffer (pH 7.5), at 25°C) [Jang 2010]; 16.67 s-1 for ferricytochrome c (wild type enzyme, using 30 mM ferricytochrome c as substrate, in 20 mM HEPES buffer (pH 7.5), at 25°C) [Jang 2010]; 18.3 s-1 for oxidized 3-(4,5-dimethylthiazol-2-yl)-2,5-diphenyltetrazolium bromide (mutant enzyme E115A/E116A, using 30 mM oxidized 3-(4,5-dimethylthiazol-2-yl)-2,5-diphenyltetrazolium bromide as substrate, in 20 mM HEPES buffer (pH 7.5), at 25°C) [Jang 2010]; 18.3 s-1 for oxidized 3-(4,5-dimethylthiazol-2-yl)-2,5-diphenyltetrazolium bromide (wild type enzyme, using 110 mM oxidized 3-(4,5-dimethylthiazol-2-yl)-2,5-diphenyltetrazolium bromide as substrate, in 20 mM HEPES buffer (pH 7.5), at 25°C) [Jang 2010]
kcat in Rattus norvegicus: 20 s-1 for oxidized 3-(4,5-dimethylthiazol-2-yl)-2,5-diphenyltetrazolium bromide (mutant enzyme D113A, using 60 mM oxidized 3-(4,5-dimethylthiazol-2-yl)-2,5-diphenyltetrazolium bromide as substrate, in 20 mM HEPES buffer (pH 7.5), at 25°C) [Jang 2010]; 20 s-1 for ferricytochrome c (wild type enzyme, using 110 mM ferricytochrome c as substrate, in 20 mM HEPES buffer (pH 7.5), at 25°C) [Jang 2010]; 23.3 s-1 for ferricytochrome c (mutant enzyme D113A, using 60 mM ferricytochrome c as substrate, in 20 mM HEPES buffer (pH 7.5), at 25°C) [Jang 2010]; 25 s-1 for ferricytochrome c (mutant enzyme D113A, using 30 mM ferricytochrome c as substrate, in 20 mM HEPES buffer (pH 7.5), at 25°C) [Jang 2010]; 25 s-1 for ferricytochrome c (mutant enzyme E115A/E116A, using 30 mM ferricytochrome c as substrate, in 20 mM HEPES buffer (pH 7.5), at 25°C) [Jang 2010]; 25 s-1 for ferricytochrome c (mutant enzyme E115A/E116A, using 60 mM ferricytochrome c as substrate, in 20 mM HEPES buffer (pH 7.5), at 25°C) [Jang 2010]; 25 s-1 for oxidized 3-(4,5-dimethylthiazol-2-yl)-2,5-diphenyltetrazolium bromide (mutant enzyme E115A/E116A, using 60 mM oxidized 3-(4,5-dimethylthiazol-2-yl)-2,5-diphenyltetrazolium bromide as substrate, in 20 mM HEPES buffer (pH 7.5), at 25°C) [Jang 2010]; 28.3 s-1 for oxidized 3-(4,5-dimethylthiazol-2-yl)-2,5-diphenyltetrazolium bromide (wild type enzyme, using 210 mM oxidized 3-(4,5-dimethylthiazol-2-yl)-2,5-diphenyltetrazolium bromide as substrate, in 20 mM HEPES buffer (pH 7.5), at 25°C) [Jang 2010]; 30 s-1 for oxidized 3-(4,5-dimethylthiazol-2-yl)-2,5-diphenyltetrazolium bromide (mutant enzyme D113A, using 110 mM oxidized 3-(4,5-dimethylthiazol-2-yl)-2,5-diphenyltetrazolium bromide as substrate, in 20 mM HEPES buffer (pH 7.5), at 25°C) [Jang 2010]; 33.33 s-1 for ferricytochrome c (wild type enzyme, using 210 mM ferricytochrome c as substrate, in 20 mM HEPES buffer (pH 7.5), at 25°C) [Jang 2010]; 35 s-1 for ferricytochrome c (wild type enzyme, using 310 mM ferricytochrome c as substrate, in 20 mM HEPES buffer (pH 7.5), at 25°C) [Jang 2010]; 36.7 s-1 for ferricytochrome c (mutant enzyme D113A, using 110 mM ferricytochrome c as substrate, in 20 mM HEPES buffer (pH 7.5), at 25°C) [Jang 2010]; 36.7 s-1 for ferricytochrome c (mutant enzyme E115A/E116A, using 110 mM ferricytochrome c as substrate, in 20 mM HEPES buffer (pH 7.5), at 25°C) [Jang 2010]; 38.3 s-1 for oxidized 3-(4,5-dimethylthiazol-2-yl)-2,5-diphenyltetrazolium bromide (mutant enzyme E115A/E116A, using 110 mM oxidized 3-(4,5-dimethylthiazol-2-yl)-2,5-diphenyltetrazolium bromide as substrate, in 20 mM HEPES buffer (pH 7.5), at 25°C) [Jang 2010]
kcat in Rattus norvegicus: 40 s-1 for oxidized 3-(4,5-dimethylthiazol-2-yl)-2,5-diphenyltetrazolium bromide (mutant enzyme D113A, using 210 mM oxidized 3-(4,5-dimethylthiazol-2-yl)-2,5-diphenyltetrazolium bromide as substrate, in 20 mM HEPES buffer (pH 7.5), at 25°C) [Jang 2010]; 55 s-1 for ferricytochrome c (mutant enzyme D113A, using 310 mM ferricytochrome c as substrate, in 20 mM HEPES buffer (pH 7.5), at 25°C) [Jang 2010]; 56.67 s-1 for oxidized 3-(4,5-dimethylthiazol-2-yl)-2,5-diphenyltetrazolium bromide (mutant enzyme E115A/E116A, using 210 mM oxidized 3-(4,5-dimethylthiazol-2-yl)-2,5-diphenyltetrazolium bromide as substrate, in 20 mM HEPES buffer (pH 7.5), at 25°C) [Jang 2010]; 58.3 s-1 for ferricytochrome c (mutant enzyme E115A/E116A, using 210 mM ferricytochrome c as substrate, in 20 mM HEPES buffer (pH 7.5), at 25°C) [Jang 2010]; 58.3 s-1 for ferricytochrome c (mutant enzyme E115A/E116A, using 310 mM ferricytochrome c as substrate, in 20 mM HEPES buffer (pH 7.5), at 25°C) [Jang 2010]; 65 s-1 for ferricytochrome c (mutant enzyme D113A, using 210 mM ferricytochrome c as substrate, in 20 mM HEPES buffer (pH 7.5), at 25°C) [Jang 2010]
kcat/KM in Rattus norvegicus: 1500 mM-1 s-1 for ferricytochrome c (wild type enzyme, using 310 mM ferricytochrome c as substrate, in 20 mM HEPES buffer (pH 7.5), at 25°C) [Jang 2010]; 1700 mM-1 s-1 for ferricytochrome c (wild type enzyme, using 210 mM ferricytochrome c as substrate, in 20 mM HEPES buffer (pH 7.5), at 25°C) [Jang 2010]; 2200 mM-1 s-1 for ferricytochrome c (mutant enzyme D113A, using 310 mM ferricytochrome c as substrate, in 20 mM HEPES buffer (pH 7.5), at 25°C) [Jang 2010]; 2300 mM-1 s-1 for ferricytochrome c (wild type enzyme, using 110 mM ferricytochrome c as substrate, in 20 mM HEPES buffer (pH 7.5), at 25°C) [Jang 2010]; 2500 mM-1 s-1 for ferricytochrome c (mutant enzyme D113A, using 210 mM ferricytochrome c as substrate, in 20 mM HEPES buffer (pH 7.5), at 25°C) [Jang 2010]; 2700 mM-1 s-1 for oxidized 3-(4,5-dimethylthiazol-2-yl)-2,5-diphenyltetrazolium bromide (wild type enzyme, using 10 mM oxidized 3-(4,5-dimethylthiazol-2-yl)-2,5-diphenyltetrazolium bromide as substrate, in 20 mM HEPES buffer (pH 7.5), at 25°C) [Jang 2010]; 2700 mM-1 s-1 for oxidized 3-(4,5-dimethylthiazol-2-yl)-2,5-diphenyltetrazolium bromide (wild type enzyme, using 30 mM oxidized 3-(4,5-dimethylthiazol-2-yl)-2,5-diphenyltetrazolium bromide as substrate, in 20 mM HEPES buffer (pH 7.5), at 25°C) [Jang 2010]; 2800 mM-1 s-1 for oxidized 3-(4,5-dimethylthiazol-2-yl)-2,5-diphenyltetrazolium bromide (wild type enzyme, using 210 mM oxidized 3-(4,5-dimethylthiazol-2-yl)-2,5-diphenyltetrazolium bromide as substrate, in 20 mM HEPES buffer (pH 7.5), at 25°C) [Jang 2010]; 3000 mM-1 s-1 for oxidized 3-(4,5-dimethylthiazol-2-yl)-2,5-diphenyltetrazolium bromide (wild type enzyme, using 110 mM oxidized 3-(4,5-dimethylthiazol-2-yl)-2,5-diphenyltetrazolium bromide as substrate, in 20 mM HEPES buffer (pH 7.5), at 25°C) [Jang 2010]; 3000 mM-1 s-1 for oxidized 3-(4,5-dimethylthiazol-2-yl)-2,5-diphenyltetrazolium bromide (wild type enzyme, using 60 mM oxidized 3-(4,5-dimethylthiazol-2-yl)-2,5-diphenyltetrazolium bromide as substrate, in 20 mM HEPES buffer (pH 7.5), at 25°C) [Jang 2010]; 3300 mM-1 s-1 for ferricytochrome c (mutant enzyme D113A, using 110 mM ferricytochrome c as substrate, in 20 mM HEPES buffer (pH 7.5), at 25°C) [Jang 2010]; 3700 mM-1 s-1 for ferricytochrome c (mutant enzyme E115A/E116A, using 310 mM ferricytochrome c as substrate, in 20 mM HEPES buffer (pH 7.5), at 25°C) [Jang 2010]; 3700 mM-1 s-1 for ferricytochrome c (wild type enzyme, using 60 mM ferricytochrome c as substrate, in 20 mM HEPES buffer (pH 7.5), at 25°C) [Jang 2010]
kcat/KM in Rattus norvegicus: 4500 mM-1 s-1 for ferricytochrome c (mutant enzyme D113A, using 60 mM ferricytochrome c as substrate, in 20 mM HEPES buffer (pH 7.5), at 25°C) [Jang 2010]; 4500 mM-1 s-1 for ferricytochrome c (mutant enzyme E115A/E116A, using 210 mM ferricytochrome c as substrate, in 20 mM HEPES buffer (pH 7.5), at 25°C) [Jang 2010]; 4700 mM-1 s-1 for oxidized 3-(4,5-dimethylthiazol-2-yl)-2,5-diphenyltetrazolium bromide (mutant enzyme D113A, using 210 mM oxidized 3-(4,5-dimethylthiazol-2-yl)-2,5-diphenyltetrazolium bromide as substrate, in 20 mM HEPES buffer (pH 7.5), at 25°C) [Jang 2010]; 4800 mM-1 s-1 for oxidized 3-(4,5-dimethylthiazol-2-yl)-2,5-diphenyltetrazolium bromide (mutant enzyme D113A, using 110 mM oxidized 3-(4,5-dimethylthiazol-2-yl)-2,5-diphenyltetrazolium bromide as substrate, in 20 mM HEPES buffer (pH 7.5), at 25°C) [Jang 2010]; 4800 mM-1 s-1 for oxidized 3-(4,5-dimethylthiazol-2-yl)-2,5-diphenyltetrazolium bromide (mutant enzyme D113A, using 60 mM oxidized 3-(4,5-dimethylthiazol-2-yl)-2,5-diphenyltetrazolium bromide as substrate, in 20 mM HEPES buffer (pH 7.5), at 25°C) [Jang 2010]; 5000 mM-1 s-1 for oxidized 3-(4,5-dimethylthiazol-2-yl)-2,5-diphenyltetrazolium bromide (mutant enzyme D113A, using 10 mM oxidized 3-(4,5-dimethylthiazol-2-yl)-2,5-diphenyltetrazolium bromide as substrate, in 20 mM HEPES buffer (pH 7.5), at 25°C) [Jang 2010]; 5000 mM-1 s-1 for oxidized 3-(4,5-dimethylthiazol-2-yl)-2,5-diphenyltetrazolium bromide (mutant enzyme E115A/E116A, using 210 mM oxidized 3-(4,5-dimethylthiazol-2-yl)-2,5-diphenyltetrazolium bromide as substrate, in 20 mM HEPES buffer (pH 7.5), at 25°C) [Jang 2010]; 5300 mM-1 s-1 for oxidized 3-(4,5-dimethylthiazol-2-yl)-2,5-diphenyltetrazolium bromide (mutant enzyme D113A, using 30 mM oxidized 3-(4,5-dimethylthiazol-2-yl)-2,5-diphenyltetrazolium bromide as substrate, in 20 mM HEPES buffer (pH 7.5), at 25°C) [Jang 2010]; 5800 mM-1 s-1 for oxidized 3-(4,5-dimethylthiazol-2-yl)-2,5-diphenyltetrazolium bromide (mutant enzyme E115A/E116A, using 110 mM oxidized 3-(4,5-dimethylthiazol-2-yl)-2,5-diphenyltetrazolium bromide as substrate, in 20 mM HEPES buffer (pH 7.5), at 25°C) [Jang 2010]; 6000 mM-1 s-1 for ferricytochrome c (mutant enzyme E115A/E116A, using 110 mM ferricytochrome c as substrate, in 20 mM HEPES buffer (pH 7.5), at 25°C) [Jang 2010]; 6500 mM-1 s-1 for oxidized 3-(4,5-dimethylthiazol-2-yl)-2,5-diphenyltetrazolium bromide (mutant enzyme E115A/E116A, using 60 mM oxidized 3-(4,5-dimethylthiazol-2-yl)-2,5-diphenyltetrazolium bromide as substrate, in 20 mM HEPES buffer (pH 7.5), at 25°C) [Jang 2010]
kcat/KM in Rattus norvegicus: 6800 mM-1 s-1 for oxidized 3-(4,5-dimethylthiazol-2-yl)-2,5-diphenyltetrazolium bromide (mutant enzyme E115A/E116A, using 30 mM oxidized 3-(4,5-dimethylthiazol-2-yl)-2,5-diphenyltetrazolium bromide as substrate, in 20 mM HEPES buffer (pH 7.5), at 25°C) [Jang 2010]; 7000 mM-1 s-1 for ferricytochrome c (mutant enzyme E115A/E116A, using 60 mM ferricytochrome c as substrate, in 20 mM HEPES buffer (pH 7.5), at 25°C) [Jang 2010]; 7200 mM-1 s-1 for oxidized 3-(4,5-dimethylthiazol-2-yl)-2,5-diphenyltetrazolium bromide (mutant enzyme E115A/E116A, using 10 mM oxidized 3-(4,5-dimethylthiazol-2-yl)-2,5-diphenyltetrazolium bromide as substrate, in 20 mM HEPES buffer (pH 7.5), at 25°C) [Jang 2010]; 8300 mM-1 s-1 for ferricytochrome c (wild type enzyme, using 30 mM ferricytochrome c as substrate, in 20 mM HEPES buffer (pH 7.5), at 25°C) [Jang 2010]; 10000 mM-1 s-1 for ferricytochrome c (mutant enzyme D113A, using 30 mM ferricytochrome c as substrate, in 20 mM HEPES buffer (pH 7.5), at 25°C) [Jang 2010]; 10500 mM-1 s-1 for ferricytochrome c (mutant enzyme E115A/E116A, using 30 mM ferricytochrome c as substrate, in 20 mM HEPES buffer (pH 7.5), at 25°C) [Jang 2010]
Specific activity in Rattus norvegicus: 25 µmol/min/mg [Vibet 1990]; 35 µmol/min/mg [Ardies 1987, Balvers 1993]; 0.02 µmol/min/mg (brain) [Takahashi 1986]; 0.211 µmol/min/mg (brain, electron acceptor: hexadecanal) [Takahashi 1986]; 5.9 µmol/min/mg (brain, electron acceptor: p-nitrobenzaldehyde) [Takahashi 1986]; 62.5 µmol/min/mg (purification by affinity chromatography on agarose-hexane-adenosine 2',5'-diphosphate) [Shephard 1983]; 63.8 µmol/min/mg (purification by n-octylamino-Sepharose 4B and 2',5'-ADP column chromatography) [Shephard 1983]; 40.5 µmol/min/mg [Crankshaw 1979]; 56.1 µmol/min/mg [Crankshaw 1979]; 0.171 µmol/min/mg (nuclear envelope) [Zimmermann 1978]; 0.333 µmol/min/mg (microsomes) [Zimmermann 1978]; 60 µmol/min/mg (purified enzyme, microsomes) [Zimmermann 1978]; 0.06572 µmol/min/mg (purified microsomal ethanol-oxidizing system fraction) [Teschke 1974]; 0.08572 µmol/min/mg (microsomes) [Teschke 1974]; 0.676 µmol/min/mg (purified enzyme, liver) [Betz 1974]; 15.1 µmol/min/mg [Golf 1974]; 0.025 µmol/min/mg (electron donor: NADH, electron acceptor: dichlorophenolindophenol) [Omura 1970]; 0.03 µmol/min/mg (electron donor: NADPH, electron acceptor: cytochrome b5) [Omura 1970]; 0.055 µmol/min/mg (electron donor: NADH, electron acceptor: cytochrome c) [Omura 1970]; 17.9 µmol/min/mg (electron donor: NADPH, electron acceptor: dichlorophenolindophenol) [Omura 1970]; 37.6 µmol/min/mg (purified enzyme) [Omura 1970]; 40.5 µmol/min/mg (electron donor: NADPH, electron acceptor: ferricyanide) [Omura 1970]; 41.2 µmol/min/mg (electron donor: NADPH, electron acceptor: cytochrome c) [Omura 1970]; 0.189 µmol/min/mg (electron acceptor: formylated cytochrome c) [Erecinska 1975]; 0.928 µmol/min/mg (electron acceptor: cytochrome c) [Erecinska 1975]; 0.021 µmol/min/mg (riboflavin-deficient animals, feeding period 7 weeks, electron acceptor: cytochrome c) [Hara 1985]; 0.066 µmol/min/mg (riboflavin-deficient animals, feeding period 6 weeks, electron acceptor: cytochrome c) [Hara 1985]; 0.075 µmol/min/mg (riboflavin deficient animals, feeding period 7 weeks, electron acceptor: ferricyanide) [Hara 1985]; 0.097 µmol/min/mg (riboflavin-deficient-animals, feeding period 6 weeks, electron acceptor: ferricyanide) [Hara 1985]; 0.157 µmol/min/mg (control animals, feeding period 6 weeks, electron acceptor: ferricyanide) [Hara 1985]; 0.165 µmol/min/mg (control animals, feeding period 6 weeks, electron acceptor: cytochrome c) [Hara 1985]; 0.58 µmol/min/mg (peroxidation of microsomes for 18 min) [Gut 1985]
Specific activity in Rattus norvegicus: 0.72 µmol/min/mg (control microsomes) [Gut 1985]; 0.034 µmol/min/mg (beta-naphthoflavone-treated animals) [Lindeskog 1986]; 0.036 µmol/min/mg (control microsomes) [Lindeskog 1986]; 0.0104 µmol/min/mg (aortic microsomal preparation) [McGuire 1998]; 16.5 µmol/min/mg (cDNA-expressed liver enzyme) [McGuire 1998]; 0.28 µmol/min/mg (Y140D/178D double mutant, electron acceptor: cytochrome c) [Shen 1989]; 0.44 µmol/min/mg (Y178D mutant, electron acceptor: cytochrome c) [Shen 1989]; 11 µmol/min/mg (Y140D mutant, electron acceptor: cytochrome c) [Shen 1989]; 46 µmol/min/mg (Y140F/178F double mutant, electron acceptor: cytochrome c) [Shen 1989]; 47.4 µmol/min/mg (Y178F mutant, electron acceptor: cytochrome c) [Shen 1989]; 48.1 µmol/min/mg (Y178D mutant, electron acceptor: ferricyanide) [Shen 1989]; 51 µmol/min/mg (Y140D/178D double mutant, electron acceptor: ferricyanide) [Shen 1989]; 51.5 µmol/min/mg (bacterially expressed reductase protein, electron acceptor: cytochrome c) [Shen 1989]; 52.9 µmol/min/mg (electron acceptor: ferricyanide) [Shen 1989]; 53.3 µmol/min/mg (electron acceptor: cytochrome c) [Shen 1989]; 55.2 µmol/min/mg (Y140F mutant, electron acceptor: cytochrome c) [Shen 1989]; 94.2 µmol/min/mg (Y140F/178F double mutant, electron acceptor: ferricyanide) [Shen 1989]; 94.8 µmol/min/mg (Y140F mutant, electron acceptor: ferricyanide) [Shen 1989]; 102 µmol/min/mg (bacterially expressed reductase protein, electron acceptor: ferricyanide) [Shen 1989]; 102 µmol/min/mg (Y140D mutant, electron acceptor: ferricyanide) [Shen 1989]; 113 µmol/min/mg (Y178F mutant, electron acceptor: ferricyanide) [Shen 1989]; 0.17 µmol/min/mg (R454E mutant, electron acceptor: cytochrome c) [Shen 2000]; 0.23 µmol/min/mg (Y456S mutant, electron acceptor: cytochrome c) [Shen 2000]; 1.35 µmol/min/mg (G488L mutant, electron acceptor: cytochrome c) [Shen 2000]; 1.7 µmol/min/mg (W677X mutant, electron acceptor: cytochrome c) [Shen 2000]; 32.7 µmol/min/mg (T491V mutant, electron acceptor: cytochrome c) [Shen 2000]; 36 µmol/min/mg (W677Y mutant, electron acceptor: cytochrome c) [Shen 2000]; 57.4 µmol/min/mg (wild type, electron acceptor: cytochrome c) [Shen 2000]; 62.5 µmol/min/mg (S678X mutant, electron acceptor: cytochrome c) [Shen 2000]; 65.4 µmol/min/mg (C472T mutant, electron acceptor: cytochrome c) [Shen 2000]; 30-50 µmol/min/mg [Kutty 1987]; The substitution mutants (E238A/E239A and T236A/G237A/E238A/E239A) exhibit wild-type activity with cytochrome c. The 2- and 4-alanine addition mutants exhibit about 50% increase in activity compared with the wild-type enzyme. The two and four amino acid deletion mutants reduce cytochrome c 6.4- and 214-fold slower than wild type, respectively. [Hamdane 2009]
Function in Rattus norvegicus: evolution (the enzyme is a member of the diflavin oxidoreductase family. They are multi-domain enzymes containing distinct FAD and FMN domains connected by a flexible hinge. The protein has evolved by fusing two ancestral genes that encode proteins related to a FMN-containing flavodoxin and a FAD-containing ferredoxin-NADP+ oxidoreductase) [Iyanagi 2012]; metabolism (microsomal P450 systems, overview) [Iyanagi 2012]; FAD accepts a hydride ion from NADPH, and reduced FAD donates electrons to FMN, which in turn transfers electrons to the heme center of cytochrome P450 or NOS oxygenase domain, electron transfer mechanism, overview. The two flavin domains undergo large domain movements during catalysis, domain-domain interactions, structure-activity analysis, overview [Iyanagi 2012]; role of P450 hydrophobic residues in complex formation with CPR and uncovered novel roles for the surface-exposed residues V267 and L270 of CYP2B4 in mediating CYP2B4-CPR interactions, interaction analysis of wild-type and genetically engineered variants of cytochrome c CYP2B4, i.e. V267C, L270C, L420C, R133C, Y484C, H226C or E60C., overview [Kenaan 2011]; the electron transfer pathway in CYPOR begins with the obligate two electron donor, NADPH, which transfers a hydride ion to FAD, which in turn donates electrons to the FMN cofactor. The FMN hydroquinone then transfers electrons, one at a time, to its redox partners. Comparison of the structures without and with NADP+ shows movement of the Gly631-Asn635 loop. In the NADP+-free structure, the loop adopts a conformation that sterically hinders NADP(H) binding. The structure with NADP+ shows movement of the Gly631-Asn635 loop to a position that permits NADP(H) binding. Comparison of mutant and wild-type structures, overview. The Gly631-Asn635 loop movement controls NADPH binding and NADP+ release, this loop movement in turn facilitates the flavin domain movement, allowing electron transfer from FMN to the CYPOR redox partners [Xia 2011]; physiological function (CYPOR is an essential electron donor to microsomal P450s, therefore it is critical to the function of the large number of physiologic processes regulated by P450) [Xia 2011]; drug target the cytotoxicity of heteroaromatic N-oxides in murine hepatoma MH22a and human colon carcinoma HCT-116 cells increases with the geometric average of their reactivity towards NADPH:cytochrome P-450 reductase and and Plasmodium falciparum ferredoxin:NADP+ oxidoreductase, and with their reactivity towards rat NQO1 [Nemeikaite-Ceniene 2020]
Function in Rattus norvegicus: physiological function (enzyme successfully supports the catalytic activities of human P450 1A2 and 2A6 and fungal CYP52A21) [Park 2017]
Localisation in Rattus norvegicus: cytoplasm [Kurzban 1990, Vibet 1990]; microsome [Kurzban 1990, Vibet 1990, Benveniste 1989, Ardies 1987, Takahashi 1986, Shephard 1983, Crankshaw 1979, Zimmermann 1978, Yasukochi 1976a, Masters 1975, Teschke 1974, Betz 1974, Golf 1974, Omura 1970, Dialameh 1978, Hara 1985, Gut 1985, Lindeskog 1986, Balvers 1993, Vatsis 2005, Yao 2008, Hamdane 2009, Gray 2010, Iyanagi 2012, Xia 2011]; microsome [Shinkai 2016]; nuclear envelope [Zimmermann 1978]; endoplasmic reticulum [Cooper 1980, Flueck 2009]; microsome (0.03 to 0.1% of aortic microsomal protein) [McGuire 1998]; membrane (bound to) [Bonina 2005]; endoplasmic reticulum membrane [Laursen 2011]; membrane [Flueck 2009]; membrane (membrane-bound protein associated with the cytoplasmic side of the endoplasmic reticulum) [Iyanagi 2012]; endoplasmic reticulum (membrane of endoplasmic reticulum) [Park 2017]; membrane (membrane of endoplasmic reticulum) [Park 2017]
Source tissue in Rattus norvegicus: liver (phenobarbital-treated animals) [Kurzban 1990, Vibet 1990, Ardies 1987, Takahashi 1986, Shephard 1983, Crankshaw 1979, Yasukochi 1976a, Betz 1974, Gut 1985, Balvers 1993]; liver [Benveniste 1989, Zimmermann 1978, Masters 1975, Teschke 1974, Golf 1974, Omura 1970, Cooper 1980, Yasukochi 1976b, Dialameh 1978, McGuire 1998, Shen 1989, Shen 2000, Kutty 1987, Vatsis 2005, Higashimoto 2006, Higashimoto 2008, Yao 2008, Gray 2010, Shinkai 2016]; brain [Takahashi 1986, Hall 2009]; testis [Betz 1974]; liver (riboflavin-deficient animals) [Hara 1985]; small intestine (beta-naphtoflavone-treated animals) [Lindeskog 1986]; aorta [McGuire 1998]; CPR activity in 28-day-old male offspring in only the LM76 group (low protein diet based on the modified version of the AIN76A purified diet) but not in the L93 group (low protein diet based on the AIN93G purified diet) is significantly greater than its purified control. CPR activity in 28-day-old male offspring of the M76 group is lower than that in the NP group (nonpurified diet). CPR activities in 65- and 150-day-old male offspring in all five groups are similar. CPR activities in 28-day-old female offspring of the LPD groups are similar to those of their respective purified control groups. However, CPR activities in 28-day-old female offspring in both the purified control groups are lower than that in the NP group. These differences disappeare by day 65, and the lack of differences persisted on day 150. Gender differences (activity in males greater than that in females) are present in all five groups on day 150 but not on days 28 and 65 (the 28-day-old NP group being an exception) [Cherala 2007]

Enzyme: EC 1.6.2.4: NADPH-hemoprotein reductase.

References:
[Kurzban 1990] Kurzban, G.P.; Howarth, J.; Palmer, G.; Strobel, H.W. NADPH-cytochrome P-450 reductase. Physical properties and redox behavior in the absence of the FAD moiety (1990), J. Biol. Chem., 265, 12272-12279.
[Vibet 1990] Vibet, A.; Dintinger, T.; Maboundou, J.C.; Gaillard, J.L.; Divoux, D.; Silberzahn, P. Estrogen synthetase in the horse. Comparison of equine placental and rat liver NADPH-cytrochrome c (P-450) reductase activities (1990), FEBS Lett., 261, 31-34.
[Benveniste 1989] Benveniste, I.; Lesot, A.; Hasenfratz, M.; Durst, F. Immunochemical characterization of NADPH-cytochrome P-450 reductase from Jerusalem artichoke and other higher plants (1989), Biochem. J., 259, 847-853.
[Ardies 1987] Ardies, C.M.; Lasker, J.M.; Bloswick, B.P.; Lieber, C.S. Purification of NADPH:cytochrome c (cytochrome P-450) reductase from hamster liver microsomes by detergent extraction and affinity chromatography (1987), Anal. Biochem., 162, 39-46.
[Takahashi 1986] Takahashi, N.; Saito, T.; Goda, Y.; Tomita, K. Characterization of microsomal NADPH-dependent aldehyde reductase from rat brain (1986), J. Biochem., 99, 513-519.
[Shephard 1983] Shephard, E.A.; Pike, S.F.; Rabin, B.R.; Phillips, I.R. A rapid one-step purification of NADPH-cytochrome c (P-450) reductase from rat liver microsomes (1983), Anal. Biochem., 129, 430-433.
[Crankshaw 1979] Crankshaw, D.L.; Hetnarski, K.; Wilkinson, C.F. Purification and characterization of NADPH--cytochrome c reductase from the midgut of the southern armyworm (Spodoptera eridania) (1979), Biochem. J., 181, 593-605.
[Zimmermann 1978] Zimmermann, J.J.; Kasper, C.B. Immunological and biochemical characterization of nuclear envelope reduced nicotinamide adenine dinucleotide phosphate-cytochrome c oxidoreductase (1978), Arch. Biochem. Biophys., 190, 726-735.
[Yasukochi 1976a] Yasukochi, Y.; Masters, B.S.S. Some properties of a detergent-solubilized NADPH-cytochrome c(cytochrome P-450) reductase purified by biospecific affinity chromatography (1976), J. Biol. Chem., 251, 5337-5344.
[Masters 1975] Masters, B.S.S.; Prough, R.A.; Kamin, H. Properties of the stable aerobic and anaerobic half-reduced states of NADPH-cytochrome c reductase (1975), Biochemistry, 14, 607-613.
[Teschke 1974] Teschke, R.; Hasumura, Y.; Lieber, C.S. Hepatic microsomal ethanol-oxidizing system: solubilization, isolation, and characterization (1974), Arch. Biochem. Biophys., 163, 404-415.
[Betz 1974] Betz, G.; Roper, M.; Tsai, P. Steroid 17,20-lyase from testis microsomes: participation of NADPH cytochrome c reductase (1974), Arch. Biochem. Biophys., 163, 318-323.
[Golf 1974] Golf, S.W.; Graef, V.; Staudinger, H. Solubilization and purification of the NADPH-cytochrome reductase from rat liver microsomes (1974), Hoppe-Seyler's Z. Physiol. Chem., 355, 1063-1069.
[Omura 1970] Omura, T.; Takesue, S. A new method for simultaneous purification of cytochrome b5 and NADPH-cytochrome c reductase from rat liver microsomes (1970), J. Biochem., 67, 249-257.
[Cooper 1980] Cooper, M.B.; Craft, J.A.; Estall, M.R.; Rabin, B.R. Asymmetric distribution of cytochrome P-450 and NADPH-cytochrome P-450 (cytochrome c) reductase in vesicles from smooth endoplasmic reticulum of rat liver (1980), Biochem. J., 190, 737-746.
[Yasukochi 1976b] Yasukochi, Y.; Masters, B.S.S. Tetramer-dimer dissociation in homoglobin and the Bohr effect (1976), J. Biol. Chem., 251, 5537-5544.
[Erecinska 1975] Erecinska, M. Cytochrome c Interaction with membranes, formylated cytochrome c1 (1975), Arch. Biochem. Biophys., 169, 199-208.
[Dialameh 1978] Dialameh, G.H. Isolation and partial purification of cytochrome-P-450 from induced rat liver (1978), Biochem. Biophys. Res. Commun., 81, 19-23.
[Hara 1985] Hara, T.; Taniguchi, M. Relationship between changes in properties and contents of riboflavin derivatives of NADPH-cytochrome P-450 reductase in the liver microsomes of riboflavin-deficient rats (1985), J. Biochem., 97, 473-482.
[Gut 1985] Gut, J.; Kawato, S.; Cherry, R.J.; Winterhalter, K.H.; Richter, C. Lipid peroxidation decreases the rotational mobility of cytochrome P-450 in rat liver microsomes (1985), Biochim. Biophys. Acta, 817, 217-228.
[Lindeskog 1986] Lindeskog, P.; Haaparanta, T.; Norgard, M.; Glaumann, H.; Hansson, T.; Gustafsson J. Isolation of rat intestinal microsomes: Partial characterisation of mucosal cytochrome P-450 (1986), Arch. Biochem. Biophys., 244, 492-501.
[Balvers 1993] Balvers, W.G.; Boersma, M.G.; Vervoort, J.; Ouwehand, A.; Rietjens, I.M.C.M. A specific interaction between NADPH-cytochrome reductase and phosphatidylserine and phosphatidylinositol (1993), Eur. J. Biochem., 218, 1021-1029.
[McGuire 1998] McGuire, J.J.; Anderson, D.J.; McDonald, B.J.; Narayanasami, R.; Bennett, B.M. Inhibition of NADPH-Cytochrome P450 Reductase and Glyceryl Trinitrate Biotransformation by Diphenyleneiodonium Sulfate (1998), Biochem. Pharmacol., 56, 881-893.
[Shen 1989] Shen, A.L.; Porter, T.D.; Wilson, T.E.; Kasper, C.B. Structural analysis of the FMN binding domain of NADPH-cytochrome P-450 oxidoreductase by site-directed mutagenesis (1989), J. Biol. Chem., 264, 7584-7589.
[Shen 2000] Shen, A.L.; Kasper, C.B. Differential contributions of NADPH-Cytochrome P450 oxidoreductase FAD binding site residues to flavin binding and catalysis (2000), J. Biol. Chem., 275, 41087-41091.
[Kutty 1987] Kutty, R.K.; Maines, M.D. Characterization of an NADH-dependent haem-degrading system in ox heart mitochondria (1987), Biochem. J., 246, 467-474.
[Vatsis 2005] Vatsis, K.P.; Coon, M.J. Oxidative aldehyde deformylation catalyzed by NADPH-cytochrome P450 reductase and the flavoprotein domain of neuronal nitric oxide synthase (2005), Biochem. Biophys. Res. Commun., 337, 1107-1111.
[Bonina 2005] Bonina, T.A.; Gilep, A.A.; Estabrook, R.W.; Usanov, S.A. Engineering of proteolytically stable NADPH-cytochrome P450 reductase (2005), Biochemistry, 70, 357-365.
[Higashimoto 2006] Higashimoto, Y.; Sato, H.; Sakamoto, H.; Takahashi, K.; Palmer, G.; Noguchi, M. The reactions of heme- and verdoheme-heme oxygenase-1 complexes with FMN-depleted NADPH-cytochrome P450 reductase. Electrons required for verdoheme oxidation can be transferred through a pathway not involving FMN (2006), J. Biol. Chem., 281, 31659-31667.
[Higashimoto 2008] Higashimoto, Y.; Sugishima, M.; Sato, H.; Sakamoto, H.; Fukuyama, K.; Palmer, G.; Noguchi, M. Mass spectrometric identification of lysine residues of heme oxygenase-1 that are involved in its interaction with NADPH-cytochrome P450 reductase (2008), Biochem. Biophys. Res. Commun., 367, 852-858.
[Cherala 2007] Cherala, G.; Shapiro, B.H.; Dmello, A.P. Effect of perinatal low protein diets on the ontogeny of select hepatic cytochrome p450 enzymes and cytochrome p450 reductase in the rat (2007), Drug Metab. Dispos., 35, 1057-1063.
[Yao 2008] Yao, H.T.; Chang, Y.W.; Lan, S.J.; Yeh, T.K. The inhibitory effect of tannic acid on cytochrome P450 enzymes and NADPH-CYP reductase in rat and human liver microsomes (2008), Food Chem. Toxicol., 46, 645-653.
[Hall 2009] Hall, C.N.; Keynes, R.G.; Garthwaite, J. Cytochrome P450 oxidoreductase participates in nitric oxide consumption by rat brain (2009), Biochem. J., 419, 411-418.
[Kim 2009] Kim, D.H.; Yim, S.K.; Kim, K.H.; Ahn, T.; Yun, C.H. Continuous spectrofluorometric and spectrophotometric assays for NADPH-cytochrome P450 reductase activity using 5-cyano-2,3-ditolyl tetrazolium chloride (2009), Biotechnol. Lett., 31, 271-275.
[Hamdane 2009] Hamdane, D.; Xia, C.; Im, S.C.; Zhang, H.; Kim, J.J.; Waskell, L. Structure and function of an NADPH-cytochrome P450 oxidoreductase in an open conformation capable of reducing cytochrome P450 (2009), J. Biol. Chem., 284, 11374-11384.
[Guengerich 2009] Guengerich, F.P.; Martin, M.V.; Sohl, C.D.; Cheng, Q. Measurement of cytochrome P450 and NADPH-cytochrome P450 reductase (2009), Nat. Protoc., 4, 1245-1251.
[Jang 2010] Jang, H.H.; Jamakhandi, A.P.; Sullivan, S.Z.; Yun, C.H.; Hollenberg, P.F.; Miller, G.P. Beta sheet 2-alpha helix C loop of cytochrome P450 reductase serves as a docking site for redox partners (2010), Biochim. Biophys. Acta, 1804, 1285-1293.
[Laursen 2011] Laursen, T.; Jensen, K.; Moller, B.L. Conformational changes of the NADPH-dependent cytochrome P450 reductase in the course of electron transfer to cytochromes P450 (2011), Biochim. Biophys. Acta, 1814, 132-138.
[Flueck 2009] Flueck, C.E.; Mullis, P.E.; Pandey, A.V. Modeling of human P450 oxidoreductase structure by in silico mutagenesis and MD simulation (2009), Mol. Cell. Endocrinol., 313, 17-22.
[Gray 2010] Gray, J.P.; Mishin, V.; Heck, D.E.; Laskin, D.L.; Laskin, J.D. Inhibition of NADPH cytochrome P450 reductase by the model sulfur mustard vesicant 2-chloroethyl ethyl sulfide is associated with increased production of reactive oxygen species (2010), Toxicol. Appl. Pharmacol., 247, 76-82.
[Iyanagi 2012] Iyanagi, T.; Xia, C.; Kim, J.J. NADPH-cytochrome P450 oxidoreductase: prototypic member of the diflavin reductase family (2012), Arch. Biochem. Biophys., 528, 72-89.
[Kenaan 2011] Kenaan, C.; Zhang, H.; Shea, E.V.; Hollenberg, P.F. Uncovering the role of hydrophobic residues in cytochrome P450-cytochrome P450 reductase interactions (2011), Biochemistry, 50, 3957-3967.
[Xia 2011] Xia, C.; Hamdane, D.; Shen, A.L.; Choi, V.; Kasper, C.B.; Pearl, N.M.; Zhang, H.; Im, S.C.; Waskell, L.; Kim, J.J. Conformational changes of NADPH-cytochrome P450 oxidoreductase are essential for catalysis and cofactor binding (2011), J. Biol. Chem., 286, 16246-16260.
[Shinkai 2016] Shinkai, Y.; Nishihara, Y.; Amamiya, M.; Wakayama, T.; Li, S.; Kikuchi, T.; Nakai, Y.; Shimojo, N.; Kumagai, Y. NADPH-cytochrome P450 reductase-mediated denitration reaction of 2,4,6-trinitrotoluene to yield nitrite in mammals (2016), Free Radic. Biol. Med., 91, 178-187 .
[Nemeikaite-Ceniene 2020] Nemeikaite-Ceniene, A.; Sarlauskas, J.; Miseviciene, L.; Maroziene, A.; Jonusiene, V.; Lesanavicius, M.; Cenas, N. Aerobic cytotoxicity of aromatic N-oxides the role of NAD(P)H quinone oxidoreductase (NQO1) (2020), Int. J. Mol. Sci., 21, 8754 .
[Park 2017] Park, H.G.; Lim, Y.R.; Han, S.; Jeong, D.; Kim, D. Enhanced purification of recombinant rat NADPH-P450 reductase by using a hexahistidine-tag (2017), J. Microbiol. Biotechnol., 27, 983-989 .